Organism: Homo sapiens
Source: CollecTRI2
Regulator class: other regulator or complex
Content: signed links from curated resources and from text mining of abstracts (ExTRI2); counts in brackets are statements of an increase or a decrease

Repressed targets (1):
- PMAIP1 (phorbol-12-myristate-13-acetate-induced protein 1): NTNU Curated; PMID 15598651

Regulator: BAX (BCL2 associated X, apoptosis regulator)
